A lipid-related gene of Saccharomyces cerevisiae S288c (LIPID MAPS Proteome Database).

Function: Involved in lipid metabolism and lipid droplet morphology, number, and size. {ECO:0000269 PubMed:18093937, ECO:0000269 PubMed:18250201}.
Induction: By calcium shortage
Induction: By calcium shortage. {ECO:0000269 PubMed:12161108}.
Similarity: Belongs to the seipin family
Similarity: Belongs to the seipin family. {ECO:0000305}.
Subcellular Location: Endoplasmic reticulum membrane {ECO:0000269 PubMed:18093937, ECO:0000269 PubMed:18250201}; Multi- pass membrane protein {ECO:0000269 PubMed:18093937, ECO:0000269 PubMed:18250201}. Note=Concentrates at endoplasmic reticulum lipid droplet junctions.
Subcellular Location: Endoplasmic reticulum membrane ; Multi- pass membrane protein {ECO:0000269 PubMed:18093937, ECO:0000269 PubMed:18250201}. Note=Concentrates at endoplasmic reticulum lipid droplet junctions.
GO process: lipid metabolic process (IEA); lipid particle organization (IMP)
GO component: cortical endoplasmic reticulum (IDA); endoplasmic reticulum (IDA); integral component of membrane (ISM)

Together, these records describe FLD1, Fld1p (Saccharomyces cerevisiae S288c).